Organism: Bacillus subtilis 168
Source: SubtiWiki

Genes in order:
1. bmrB (BSU_09700): leader peptide
2. bmrC (BSU_09710): multidrug ABC transporter (ATP-binding protein)
3. bmrD (BSU_09720): multidrug ABC transporter (ATP-binding protein)

Repressed by: abrB
Attenuation: bmrB

Operon: bmrB to bmrD operon
